RHEA:47728: (2R)-2-O-(alpha-D-glucopyranosyl)-glycerate + GDP-alpha-D-mannose = (2R)-2-O-[alpha-D-mannopyranosyl-(1->2)-alpha-D-glucopyranosyl]-glycerate + GDP + H(+)

Left side:
- (2R)-2-O-(alpha-D-glucopyranosyl)-glycerate [2-O-(α-D-glucopyranosyl)-D-glycerate]: CHEBI:62510; formula C9H15O9, charge -1; SMILES O=C([O-])[C@@H](CO)O[C@H]1O[C@H](CO)[C@@H](O)[C@H](O)[C@H]1O
- GDP-alpha-D-mannose [GDP-α-D-mannose(2−)]: CHEBI:57527; formula C16H23N5O16P2, charge -2; SMILES Nc1nc2c(ncn2[C@@H]2O[C@H](COP(=O)([O-])OP(=O)([O-])O[C@H]3O[C@H](CO)[C@@H](O)[C@H](O)[C@@H]3O)[C@@H](O)[C@H]2O)c(=O)[nH]1
Right side:
- (2R)-2-O-[alpha-D-mannopyranosyl-(1->2)-alpha-D-glucopyranosyl]-glycerate [2-O-[α-D-mannosyl-(1→2)-α-D-glucosyl]-D-glycerate]: CHEBI:87836; formula C15H25O14, charge -1; SMILES O=C([O-])[C@@H](CO)O[C@H]1O[C@H](CO)[C@@H](O)[C@H](O)[C@H]1O[C@H]1O[C@H](CO)[C@@H](O)[C@H](O)[C@@H]1O
- GDP [GDP(3−)]: CHEBI:58189; formula C10H12N5O11P2, charge -3; SMILES Nc1nc2c(ncn2[C@@H]2O[C@H](COP(=O)([O-])OP(=O)([O-])[O-])[C@@H](O)[C@H]2O)c(=O)[nH]1
- H(+) [hydron]: CHEBI:15378; formula H, charge 1; SMILES [H+]
Reaction SMILES (left to right): O=C([O-])[C@@H](CO)O[C@H]1O[C@H](CO)[C@@H](O)[C@H](O)[C@H]1O.NC1=NC2=C(N=CN2[C@@H]2O[C@H](COP(=O)([O-])OP(=O)([O-])O[C@H]3O[C@H](CO)[C@@H](O)[C@H](O)[C@@H]3O)[C@@H](O)[C@H]2O)C(=O)N1>>O=C([O-])[C@@H](CO)O[C@H]1O[C@H](CO)[C@@H](O)[C@H](O)[C@H]1O[C@H]1O[C@H](CO)[C@@H](O)[C@H](O)[C@@H]1O.NC1=NC2=C(N=CN2[C@@H]2O[C@H](COP(=O)([O-])OP(=O)([O-])[O-])[C@@H](O)[C@H]2O)C(=O)N1.[H+]
Status: approved, chemically balanced.
Cross-references: MetaCyc RXN-12040

Enzymes curated in Swiss-Prot (2 proteins, 2 organisms):
- Thermotoga maritima (strain ATCC 43589 / DSM 3109 / JCM 10099 / NBRC 100826 / MSB8): mggS, Mannosylglucosylglycerate synthase (Q9X0V7; experimental; PMID:20061481)
- Petrotoga mobilis (strain DSM 10674 / SJ95): mggS, Mannosylglucosylglycerate synthase (A9BFS6; by similarity)

Literature: PMID:20061481
